MNXR201114: reaction in the MetaNetX namespace

Reaction: beta-acoradiene (MNXM1129321) + diphosphate (MNXM11) = (2E,6E)-farnesyl diphosphate (MNXM1363833)
Mass and charge balanced.
Compounds:
- beta-acoradiene (MNXM1129321; chebi:172925), C15H24, charge 0, SMILES C=C(C)[C@@H]1CC[C@@H](C)[C@@]12CC=C(C)CC2
- diphosphate (MNXM11; chebi:33019), HO7P2, charge -3, SMILES [H]OP(=O)([O-])OP(=O)([O-])[O-]
- (2E,6E)-farnesyl diphosphate (MNXM1363833; chebi:175763), C15H25O7P2, charge -3, SMILES CC(C)=CCC/C(C)=C/CC/C(C)=C/COP(=O)([O-])OP(=O)([O-])[O-]

The same reaction in each source database:
- Rhea 68520: (2E,6E)-farnesyl diphosphate = beta-acoradiene + diphosphate
